# FOXO1
Organism: Homo sapiens
Identifier: Q12778
Protein name: Forkhead box protein O1

Regulation collected from pathway and interaction resources:
- AKT1 (RAC-alpha serine/threonine-protein kinase) inhibits (majority of sources) or activates FOXO1 [ACSN, BEL-Large-Corpus, BioGRID, CA1, CancerCellMap, Cui2007, DIP, HINT, HPRD, HPRD-phos, InnateDB, Lit-BM-17, NCI-PID, NetworKIN, PhosphoPoint, PhosphoSite, REACH, RLIMS-P, Reactome, SIGNOR, SPIKE, Wang, dbPTM, iPTMnet, phosphoELM; PMID 10102273, 10217147, 11463845, 11756412, 16680151, 17646672, 17680028, 18593906, 19216069, 20214616, 20398329, 20452955, 9829964, 10358014, 16076959, 10358075, 11030146, 18786403, 11237865, 11410590, 12560069, 17570479, 25241761, 10358076, 11311120, 11980723, 12228231, 14664696, 16670091, 18951090, 20041807, 28279977, 31308176, 34646017, 10377430, 11544290, 11864996, 12456685, 12964950, 15132996, 16950602, 20705244, 21335550, 26363783, 18423396, 21440011, 21798082, 11251083, 16341064, 17254970, 17962350, 18985696, 2984676, 2987962, 13679577, 18988627, 23180781, 23331499]
- CDK2 (Cyclin-dependent kinase 2) inhibits (majority of sources) or activates FOXO1 [ACSN, NCI-PID, PhosphoSite, REACH, RLIMS-P, SIGNOR, SPIKE, Sparser, Wang, iPTMnet; PMID 15279786, 15677884, 17038621, 17303408, 17660363, 18590585, 7575488, 19124971, 19473886, 19652536, 20148668, 21106439, 23029264, 24948874, 27035875, 28774834, 29433737, 32075913, 33419963, 33506782, 33976536, 17522590]
- AKT2 (RAC-beta serine/threonine-protein kinase) inhibits FOXO1 [ACSN, REACH, Reactome, SIGNOR, Sparser, Wang, iPTMnet; PMID 10102273, 10217147, 11463845, 11756412, 16680151, 17646672, 17680028, 18593906, 19216069, 20214616, 20398329, 20452955, 9829964, 10377430, 20705244]
- AKT3 (RAC-gamma serine/threonine-protein kinase) inhibits FOXO1 [ACSN, Cui2007, KEGG, Reactome, Wang; PMID 10102273, 10217147, 11463845, 11756412, 16680151, 17646672, 17680028, 18593906, 19216069, 20214616, 20398329, 20452955, 9829964]
- DYRK1A (Dual specificity tyrosine-phosphorylation-regulated kinase 1A) inhibits (majority of sources) or activates FOXO1 [ACSN, HPRD, HPRD-phos, PhosphoPoint, PhosphoSite, REACH, RLIMS-P, SIGNOR, SPIKE, Sparser, Wang, dbPTM, iPTMnet, phosphoELM; PMID 11980723, 16511445, 19685005, 11311120, 26153519, 12964950, 22159921, 24676346, 28232890, 28521392, 28688178, 19188143, 12507516]
- CDK1 (Cyclin-dependent kinase 1) inhibits (majority of sources) or activates FOXO1 [IntAct, PhosphoSite, REACH, RLIMS-P, SIGNOR, Sparser, Wang, dbPTM, iPTMnet; PMID 18408765, 18356527, 19124971, 19473886, 22280365, 23029264, 24948874, 25590687, 27035875, 33801718, 33976536]
- SKP2 (S-phase kinase-associated protein 2) activates (majority of sources) or inhibits FOXO1 [ACSN, SPIKE, Sparser; PMID 11516665, 12820959, 15071497, 15147722, 15340381, 15668399, 15688063, 34068643, 17522590, 17646672]
- SGK1 (Serine/threonine-protein kinase Sgk1) inhibits (majority of sources) or activates FOXO1 [HPRD, PhosphoPoint, PhosphoSite, REACH, SIGNOR, SPIKE, SignaLink3, Sparser, dbPTM, phosphoELM; PMID 10358014, 11410590, 12560069, 19965929, 21531565, 17684529, 17640988, 23331499, 11980723]
- SIRT1 (NAD-dependent protein deacetylase sirtuin-1) activates (majority of sources) or inhibits FOXO1 [BioGRID, DIP, HINT, HPRD, IntAct, KEGG, SIGNOR, SPIKE, Wang; PMID 22013015, 18235501, 15220471, 15692560, 22395773, 24003218, 14976264, 14980222, 15788402]
- STK4 (Serine/threonine-protein kinase 4) activates FOXO1 [DIP, PhosphoSite, REACH, SIGNOR, Sparser, dbPTM, iPTMnet; PMID 18786403, 18394876, 19221179, 19956688, 21320536, 22898666, 29896440, 33976536, 21245099]
- CSNK1A1 (Casein kinase I isoform alpha) inhibits (majority of sources) or activates FOXO1 [ACSN, ELM, HPRD, NCI-PID, PhosphoNetworks, PhosphoPoint, PhosphoSite, SIGNOR, SPIKE, Wang, iPTMnet, phosphoELM; PMID 11980723, 15121840, 16511445, 21233202, 7641885, 14710188, 11311120, 19188143]
- CSNK1D (Casein kinase I isoform delta) activates FOXO1 [ACSN, ELM, NCI-PID, Wang; PMID 11980723, 15121840, 16511445, 21233202, 7641885, 14710188]
- CSNK1G1 (Casein kinase I isoform gamma-1) inhibits (majority of sources) or activates FOXO1 [ACSN, HPRD, HPRD-phos, NCI-PID, PhosphoPoint, PhosphoSite, SIGNOR, Wang, iPTMnet, phosphoELM; PMID 11980723, 15121840, 16511445, 21233202, 7641885, 11311120]
- CSNK1E (Casein kinase I isoform epsilon) activates FOXO1 [ACSN, NCI-PID, Wang; PMID 11980723, 15121840, 16511445, 21233202, 7641885]
- CSNK1G2 (Casein kinase I isoform gamma-2) activates FOXO1 [ACSN, NCI-PID, Wang; PMID 11980723, 15121840, 16511445, 21233202, 7641885]
- CSNK1G3 (Casein kinase I isoform gamma-3) activates FOXO1 [ACSN, NCI-PID, Wang; PMID 11980723, 15121840, 16511445, 21233202, 7641885]
- ESR1 (Estrogen receptor) inhibits FOXO1 [BioGRID, HINT, HPRD, Lit-BM-17, SPIKE; PMID 22266855, 11353774, 11435445, 18391971, 17145710]
- AR (Androgen receptor) inhibits (majority of sources) or activates FOXO1 [Cui2007, HINT, HPRD, Lit-BM-17, NetPath, SPIKE, Wang; PMID 12482965, 17202144, 18391971, 16713569]
- SGK3 (Serine/threonine-protein kinase Sgk3) acts on FOXO1 [HPRD, PhosphoPoint, PhosphoSite, REACH, phosphoELM; PMID 10358014, 11410590, 12560069, 27481935]
- YWHAH (14-3-3 protein eta) inhibits FOXO1 [CA1, Cui2007, HINT, Wang; PMID 14690436, 33961781, 35271311, 36931259]
- CDK4 (Cyclin-dependent kinase 4) activates FOXO1 [PhosphoSite, REACH, RLIMS-P, SIGNOR, Sparser, iPTMnet; PMID 23469153, 28867784, 33976536]
- CTNNB1 (Catenin beta-1) activates FOXO1 [HPRD, SPIKE, SignaLink3, Wang; PMID 15905404, 17254970, 23331499]
- EP300 (Histone acetyltransferase p300) inhibits FOXO1 [HINT, Wang; PMID 11896584, 15890677, 18786403]
- MST1 (Hepatocyte growth factor-like protein) activates FOXO1 [SPIKE, Sparser, Wang; PMID 19956688, 16751106, 18786403]
- PAK1 (Serine/threonine-protein kinase PAK 1) inhibits FOXO1 [HPRD, HPRD-phos, PhosphoPoint, PhosphoSite, SIGNOR, iPTMnet, phosphoELM; PMID 10358014, 12560069, 11410590]
- PIM1 (Serine/threonine-protein kinase pim-1) acts on FOXO1 [ACSN, REACH, iPTMnet; PMID 10102273, 18593906, 26279144]
- SGK2 (Serine/threonine-protein kinase Sgk2) acts on FOXO1 [HPRD, PhosphoPoint, PhosphoSite, phosphoELM; PMID 10358014, 11410590, 12560069]
- CEBPB (CCAAT/enhancer-binding protein beta) activates FOXO1 [HPRD, SPIKE, Wang; PMID 11893744, 18391971]
- CREBBP (Histone lysine acetyltransferase CREBBP) inhibits FOXO1 [HINT, HPRD, SPIKE, Wang; PMID 10973497, 15220471]
- DUSP6 (Dual specificity protein phosphatase 6) activates FOXO1 [SIGNOR; PMID 22521266, 22848439]
- FOXG1 (Forkhead box protein G1) inhibits FOXO1 [HPRD, SPIKE, Wang; PMID 15084259, 18391971]
- GSK3B (Glycogen synthase kinase-3 beta) acts on FOXO1 [HPRD, HPRD-phos, PhosphoPoint, PhosphoSite, REACH, iPTMnet, phosphoELM; PMID 11980723, 27534430]
- HNF4A (Hepatocyte nuclear factor 4-alpha) activates FOXO1 [BioGRID, HPRD, SPIKE, Wang; PMID 12519792, 19740748]
- HOXA10 (Homeobox protein Hox-A10) activates FOXO1 [HPRD, SPIKE; PMID 12493691, 18391971]
- NLK (Serine/threonine-protein kinase NLK) inhibits FOXO1 [HPRD, PhosphoSite, SIGNOR, Sparser, iPTMnet, phosphoELM; PMID 33976536, 20061393]
- PPARA (Peroxisome proliferator-activated receptor alpha) inhibits FOXO1 [SPIKE; PMID 16985262, 18391971]
- SIRT2 (NAD-dependent protein deacetylase sirtuin-2) inhibits (majority of sources) or activates FOXO1 [SPIKE; PMID 17684529, 20543840]
- SMAD3 (SMAD family member 3) activates FOXO1 [Cui2007, HPRD, NetPath, SPIKE, Wang; PMID 15084259, 18391971]
- YWHAQ (14-3-3 protein theta) inhibits FOXO1 [Cui2007, HINT, Wang; PMID 33961781, 36931259]
- ATM (Serine-protein kinase ATM) acts on FOXO1 [SPIKE; PMID 17525332]
- CDC25A (M-phase inducer phosphatase 1) activates FOXO1 [SIGNOR; PMID 21670150]
- CDK5 (Cyclin-dependent kinase 5) acts on FOXO1 [PhosphoSite, Sparser, iPTMnet; PMID 25673854]
- CDKN1B (Cyclin-dependent kinase inhibitor 1B) inhibits FOXO1 [NCI-PID, Wang; PMID 17038621]
- GSK3A (Glycogen synthase kinase-3 alpha) acts on FOXO1 [PhosphoPoint, PhosphoSite; PMID 11980723]
- ITCH (E3 ubiquitin-protein ligase Itchy homolog) inhibits FOXO1 [SIGNOR; PMID 29685903]
- MAST4 (Microtubule-associated serine/threonine-protein kinase 4) inhibits FOXO1 [SIGNOR; PMID 29066835]
- MELK (Maternal embryonic leucine zipper kinase) inhibits FOXO1 [SIGNOR; PMID 28938528]
- NR1I2 (Nuclear receptor subfamily 1 group I member 2) activates FOXO1 [SPIKE; PMID 17684529]
- NR1I3 (Nuclear receptor subfamily 1 group I member 3) inhibits FOXO1 [SPIKE; PMID 18391971]
- PGR (Progesterone receptor) activates FOXO1 [SPIKE; PMID 18391971]
- PKN1 (Serine/threonine-protein kinase N1) inhibits FOXO1 [SIGNOR, iPTMnet; PMID 12560069]
- PLK1 (Serine/threonine-protein kinase PLK1) inhibits FOXO1 [SIGNOR; PMID 32704044]
- PRKAA1 (5'-AMP-activated protein kinase catalytic subunit alpha-1) activates FOXO1 [PhosphoSite, SIGNOR, iPTMnet; PMID 17900900]
- PRKAA1+PRKAA2+PRKAB1+PRKAB2+PRKAG1+PRKAG2+PRKAG3 complex activates FOXO1 [SIGNOR; PMID 18394876]
- PRKG2 (cGMP-dependent protein kinase 2) activates FOXO1 [REACH, RLIMS-P, SIGNOR, iPTMnet; PMID 22393355]
- SRC (Proto-oncogene tyrosine-protein kinase Src) acts on FOXO1 [HPRD, PhosphoPoint, SPIKE; PMID 10973497]
- STAT3 (Signal transducer and activator of transcription 3) activates FOXO1 [NetPath, Wang; PMID 19049975]
- TSC22D3 (TSC22 domain family protein 3) inhibits FOXO1 [SIGNOR; PMID 20018851]
- USP7 (Ubiquitin C-terminal hydrolase 7) activates (majority of sources) or inhibits FOXO1 [SPIKE, Wang; PMID 17522590]
- Signalling regulators without a cited paper, each activates FOXO1: FOXO3, MDM2 [Wang]; PRKAG2, PRMT1, SLC46A1 [KEGG]
- Signalling regulators without a cited paper, each inhibits FOXO1: IL6, IL6R, IL6ST, JAK1, LMO4, PARP1 [Wang]; PRKACA [KEGG, PhosphoSite]
- Signalling regulators without a cited paper, each acts on FOXO1: MAPK1, MAPK14 [iPTMnet]; PDK1 [HPRD, PhosphoSite, phosphoELM]
- FOXO3 (Forkhead box protein O3) induces transcription of FOXO1 [ARACNe-GTEx, ExTRI, GEREDB, JASPAR, NTNU.Curated, TFactS, DoRothEA confidence A; PMID 16100571, 18202312, 19244250, 19690465, 23509296]
- FOXO1 (Forkhead box protein O1) induces transcription of FOXO1 [ExTRI, IntAct, NTNU.Curated, TFactS, DoRothEA confidence D; PMID 19244250, 19690465, 23467085]
- FOXC1 (Forkhead box protein C1) induces transcription of FOXO1 [ExTRI, GOA, NTNU.Curated, TRRUST, DoRothEA confidence D; PMID 17993506, 21837767]
- AR (Androgen receptor) regulates transcription of FOXO1 [HTRIdb; PMID 20610535]
- E2F1 (Transcription factor E2F1) induces transcription of FOXO1 [ExTRI, GEREDB, NTNU.Curated, TFactS, DoRothEA confidence D; PMID 17482685]
- EBF1 (Transcription factor COE1) represses transcription of FOXO1 [ExTRI, NTNU.Curated, ReMap, DoRothEA confidence D; PMID 24068669]
- ESR1 (Estrogen receptor) induces transcription of FOXO1 [ExTRI, NTNU.Curated, PAZAR, RegNetwork, TRED, DoRothEA confidence A; PMID 17482685]
- FOXA2 (Hepatocyte nuclear factor 3-beta) induces transcription of FOXO1 [ExTRI, NTNU.Curated; PMID 21385937]
- FOXP3 (Forkhead box protein P3) regulates transcription of FOXO1 [HTRIdb; PMID 20554955]
- KLF5 (Krueppel-like factor 5) induces transcription of FOXO1 [TRRUST, DoRothEA confidence D; PMID 21487104]
- NR1H3 (Oxysterols receptor LXR-alpha) induces transcription of FOXO1 [ExTRI, NTNU.Curated; PMID 23867395]
- NR1I3 (Nuclear receptor subfamily 1 group I member 3) represses transcription of FOXO1 [ExTRI, NTNU.Curated; PMID 24769335]
- PARP1 (Poly [ADP-ribose] polymerase 1) represses transcription of FOXO1 [TRRUST; PMID 19281796]
- PPARD (Peroxisome proliferator-activated receptor delta) induces transcription of FOXO1 [ExTRI, GEREDB, NTNU.Curated; PMID 18308721]
- STAT3 (Signal transducer and activator of transcription 3) induces transcription of FOXO1 [ExTRI, NTNU.Curated; PMID 21730069]
- TCF3 (Transcription factor E2-alpha) induces transcription of FOXO1 [Pavlidis2021; PMID 21972416]
- TSC22D3 (TSC22 domain family protein 3) represses transcription of FOXO1 [TRRUST; PMID 20018851]
- hsa-miR-96 targets the mRNA of FOXO1 [miR2Disease, miRTarBase, miRecords, ncRDeathDB; PMID 19574223, 20028871, 25369914, 26617698, 23252827, 24509821]
- hsa-miR-182-5p targets the mRNA of FOXO1 [miR2Disease, miRTarBase, ncRDeathDB; PMID 19574223, 34950682, 25231457, 25530976]
- hsa-miR-183 targets the mRNA of FOXO1 [miRTarBase, miRecords; PMID 20028871, 24368418, 34036107, 34867446]
- hsa-miR-27a targets the mRNA of FOXO1 [miR2Disease, miRTarBase, miRecords, ncRDeathDB; PMID 19574223, 20028871, 22213032, 24746199]
- hsa-miR-196a-5p targets the mRNA of FOXO1 [miRTarBase; PMID 24423924, 27108614, 35634243]
- hsa-miR-27b targets the mRNA of FOXO1 [miRTarBase, ncRDeathDB; PMID 26452502, 31526292, 24746199]
- hsa-miR-9 targets the mRNA of FOXO1 [miRTarBase, miRecords; PMID 20028871, 23509296, 26593208]
- hsa-miR-132 targets the mRNA of FOXO1 [miRTarBase; PMID 26298723, 27556448]
- hsa-miR-135b-5p targets the mRNA of FOXO1 [miRTarBase; PMID 26617737, 31416776]
- hsa-miR-144-3p targets the mRNA of FOXO1 [miRTarBase; PMID 37272921, 38165707]
- hsa-miR-153-3p targets the mRNA of FOXO1 [miRTarBase, ncRDeathDB; PMID 20028871, 25714700]
- hsa-miR-15b targets the mRNA of FOXO1 [miRTarBase; PMID 24862853, 33519190]
- hsa-miR-182* targets the mRNA of FOXO1 [ncRDeathDB; PMID 25231457, 25530976]
- hsa-miR-223-3p targets the mRNA of FOXO1 [miRTarBase; PMID 22569260, 24324762]
- hsa-miR-370-3p targets the mRNA of FOXO1 [miRTarBase; PMID 23029264, 23721824]
- hsa-miR-486 targets the mRNA of FOXO1 [miRTarBase, ncRDeathDB; PMID 25515961, 32094299]
- hsa-miR-96-3p targets the mRNA of FOXO1 [ncRDeathDB; PMID 23252827, 24509821]
- hsa-miR-107 targets the mRNA of FOXO1 [miRTarBase; PMID 24374340]
- hsa-miR-1271-5p targets the mRNA of FOXO1 [miRTarBase; PMID 36298739]
- hsa-miR-132* targets the mRNA of FOXO1 [miRTarBase; PMID 24014289]
- hsa-miR-139 targets the mRNA of FOXO1 [miRTarBase; PMID 34249000]
- hsa-miR-153-5p targets the mRNA of FOXO1 [ncRDeathDB; PMID 25714700]
- hsa-miR-15a-5p targets the mRNA of FOXO1 [miRTarBase; PMID 24862853]
- hsa-miR-15b-3p targets the mRNA of FOXO1 [miRTarBase; PMID 33519190]
- hsa-miR-186 targets the mRNA of FOXO1 [miRTarBase, miRecords; PMID 20028871]
- hsa-miR-21 targets the mRNA of FOXO1 [miRTarBase; PMID 25909227]
- hsa-miR-27a* targets the mRNA of FOXO1 [ncRDeathDB; PMID 24746199]
- hsa-miR-27b* targets the mRNA of FOXO1 [ncRDeathDB; PMID 24746199]
- hsa-miR-28-5p targets the mRNA of FOXO1 [miRTarBase; PMID 31934134]
- hsa-miR-374a-5p targets the mRNA of FOXO1 [miRTarBase; PMID 33296140]
- hsa-miR-5188 targets the mRNA of FOXO1 [miRTarBase; PMID 31695788]
- hsa-miR-9-3p targets the mRNA of FOXO1 [miRTarBase; PMID 28397066]
- Small molecules without a cited paper, each acts on FOXO1: 3385, 41867 [CancerDrugsDB]
- Phosphorylation at Ser22 by PRKAA1 [PhosphoSite]
- Phosphorylation at Thr24 by AKT1 [BEL-Large-Corpus, HPRD, KEA, NCI-PID, PhosphoSite, REACH, Reactome, SIGNOR, dbPTM, phosphoELM; PMID 10358014, 11410590, 17570479, 10102273, 10358075, 10377430, 11544290, 11864996, 11980723, 12456685, 12964950, 15132996, 20705244]; SGK1 [HPRD, KEA, PhosphoSite, SIGNOR, phosphoELM; PMID 10358014, 11410590, 19965929]; AKT2 [REACH, Reactome, SIGNOR, Sparser; PMID 10377430, 20705244]; SGK2 [HPRD, KEA, PhosphoSite, phosphoELM; PMID 10358014, 11410590]; SGK3 [HPRD, KEA, PhosphoSite, phosphoELM; PMID 10358014, 11410590]; PDK1 [HPRD, PhosphoSite, phosphoELM]
- Phosphorylation at Ser152 by PRKG2 [RLIMS-P, SIGNOR; PMID 22393355]
- Phosphorylation at Ser153 by PRKACA [PhosphoSite]
- Phosphorylation at Ser212 by STK4 [PhosphoSite, REACH, SIGNOR, Sparser, dbPTM; PMID 18394876, 19221179, 19956688, 21320536, 22898666, 29896440, 33976536, 21245099]
- Phosphorylation at Ser218 by STK4 [PhosphoSite]
- Phosphorylation at Ser234 by STK4 [PhosphoSite]
- Phosphorylation at Ser235 by STK4 [PhosphoSite]
- Phosphorylation at Ser249 by CDK2 [NCI-PID, PhosphoSite, REACH, RLIMS-P, SIGNOR, Sparser; PMID 17038621, 19124971, 19473886, 19652536, 20148668, 21106439, 23029264, 24948874, 27035875, 28774834, 29433737, 32075913, 33419963, 33506782, 33976536]; CDK1 [PhosphoSite, REACH, RLIMS-P, SIGNOR, Sparser, dbPTM; PMID 18356527, 18408765, 19124971, 19473886, 22280365, 23029264, 24948874, 25590687, 27035875, 33801718, 33976536]; CDK5 [PhosphoSite, Sparser; PMID 25673854]; CDK4 [PhosphoSite]
- Dephosphorylation at Ser256 by DUSP6 [SIGNOR; PMID 22848439]
- Phosphorylation at Ser256 by AKT1 [HPRD, KEA, NCI-PID, PhosphoSite, REACH, Reactome, SIGNOR, dbPTM, phosphoELM; PMID 10358014, 11410590, 12560069, 17570479, 10102273, 10358075, 10377430, 11544290, 11980723, 12456685, 15132996, 16950602, 21335550, 26363783]; SGK1 [HPRD, KEA, PhosphoSite, REACH, Sparser, phosphoELM; PMID 10358014, 11410590, 12560069, 21531565]; SGK3 [HPRD, KEA, PhosphoSite, REACH, phosphoELM; PMID 10358014, 11410590, 12560069, 27481935]; PAK1 [HPRD, KEA, PhosphoSite, phosphoELM; PMID 10358014, 12560069, 11410590]; SGK2 [HPRD, KEA, PhosphoSite, phosphoELM; PMID 10358014, 11410590, 12560069]; PKN1 [SIGNOR; PMID 12560069]; AKT2 [Reactome, SIGNOR; PMID 10377430]; PDK1 [HPRD, PhosphoSite, phosphoELM]
- Phosphorylation at Ser276 by PRKACA [PhosphoSite]
- Phosphorylation at Ser298 by CDK2 [PhosphoSite, Sparser; PMID 20148668]
- Phosphorylation at Ser319 by AKT1 [HPRD, KEA, NCI-PID, PhosphoSite, REACH, RLIMS-P, Reactome, SIGNOR, dbPTM, phosphoELM; PMID 10358014, 11410590, 17570479, 10102273, 10358075, 11237865, 11544290, 11980723, 12456685]; SGK1 [HPRD, KEA, PhosphoSite, phosphoELM; PMID 10358014, 11410590]; SGK2 [HPRD, KEA, PhosphoSite, phosphoELM; PMID 10358014, 11410590]; SGK3 [HPRD, KEA, PhosphoSite, phosphoELM; PMID 10358014, 11410590]; PRKG2 [REACH, RLIMS-P, SIGNOR; PMID 22393355]; PDK1 [HPRD, PhosphoSite, phosphoELM]
- Phosphorylation at Ser322 by CSNK1A1 [HPRD, KEA, NCI-PID, PhosphoSite, phosphoELM; PMID 11311120, 11980723]; DYRK1A [KEA; PMID 11311120, 11980723]; CSNK1G1 [HPRD, KEA, NCI-PID, PhosphoSite, SIGNOR, phosphoELM; PMID 11980723, 11311120]; SGK1 [dbPTM; PMID 11980723]; PDK1 [HPRD, PhosphoSite, phosphoELM]
- Phosphorylation at Ser325 by CSNK1A1 [HPRD, KEA, NCI-PID, PhosphoSite, phosphoELM; PMID 11980723]; CSNK1G1 [NCI-PID, SIGNOR; PMID 11980723]; GSK3B [HPRD, KEA, PhosphoSite, phosphoELM; PMID 11980723]; GSK3A [KEA; PMID 11980723]; PDK1 [HPRD, PhosphoSite, phosphoELM]
- Phosphorylation at Ser329 by DYRK1A [HPRD, KEA, PhosphoSite, REACH, RLIMS-P, SIGNOR, Sparser, dbPTM, phosphoELM; PMID 11311120, 12964950, 22159921, 24676346, 28232890, 28521392, 28688178, 11980723]; NLK [HPRD, PhosphoSite, SIGNOR, Sparser, phosphoELM; PMID 33976536, 20061393]
- Phosphorylation at Ser430 by CDK4 [RLIMS-P, SIGNOR, Sparser; PMID 23469153]
- Phosphorylation at Thr649 by PRKAA1 [PhosphoSite]
- Binding partners, no direction known: A1CF [KEGG]; ASIP [KEGG]; ASPA [KEGG]; ATG5 [KEGG]; FBP1 [KEGG]; FHL2 [HPRD, IntAct, Wang; PMID 15692560]; FOXO1 [HINT, NetPath; PMID 18786403, 33577686, 15084259]; HOXA5 [HPRD, SPIKE; PMID 12163409]; ROPN1L [KEGG]; SFN [HINT, Wang; PMID 31308176, 37252362]; SLC25A22 [KEGG]; SMAD2 [KEGG, Wang]; SMAD4 [CancerCellMap, Cui2007, HPRD, NetPath, SPIKE, Wang; PMID 15084259]; TSC2 [InnateDB, SPIKE; PMID 17077083]; YWHAB [HINT, Wang; PMID 33961781, 35271311, 36931259]; YWHAE [HINT, IntAct, Wang; PMID 35271311, 36931259]; YWHAG [HINT, HPRD, InnateDB, SPIKE, Wang; PMID 11237865, 33961781, 35271311, 36931259, 11864996]; YWHAZ [HINT, HPRD, InnateDB, IntAct, SPIKE, Wang; PMID 11237865, 33961781, 35271311, 36931259]

Intercellular roles and location: intracellular, transmembrane
SIGNOR pathways: Adipogenesis; GLP-1 and GIP receptor signaling in PDAC; Inhibition of Apoptosis; Leptin Signaling; Rhabdomyosarcoma; Tenascin-C in PDAC
NetPath pathways: Advanced glycation end-products (AGE/RAGE); Androgen receptor (AR); B cell receptor (BCR); Epidermal growth factor receptor (EGFR); Follicle-stimulating hormone (FSH); Ghrelin; Interleukin-3 (IL-3); Interleukin-6 (IL-6); Interleukin-7 (IL-7); Kit Receptor; Leptin; Tumor necrosis factor (TNF) alpha
SignaLink pathways: Receptor tyrosine kinase; TNF pathway